Regulated entity: LCK
Type: protein
Organism: Homo sapiens
Identifier: P06239
Protein name: Tyrosine-protein kinase Lck

Curated causal relations that act on it:
1. NR3C1 (Glucocorticoid receptor) up-regulates LCK by binding.
  Evidence (PMID 16888650; Homo sapiens): The present study shows that the GC receptor is part of a TCR-linked multiprotein complex containing heat-shock protein (HSP)90, LCK and FYN, which is essential for TCR-dependent LCK/FYN activation.
2. PTCRA (Pre T-cell antigen receptor alpha) up-regulates the activity of LCK by binding.
  Evidence (PMID 20626350; Homo sapiens): However, non-canonical mechanisms of p38alfa activation have been also described. One is apparently specific to antigen receptor stimulated t-lymphocytes. This involves phosphorylation of p38alfa on tyr323 by the tcr-proximal tyrosine kinase zap70 and p56lck.
3. STOML2 (Stomatin-like protein 2, mitochondrial) up-regulates the activity of LCK by binding.
  Evidence (PMID 18641330; Homo sapiens): In these studies, we also found that SLP-2 interacted with Lck, ZAP70, LAT, and PLC-gamma1 during the 30-min period following stimulation in vitro The SLP-2-associated pool of these molecules became phosphorylated/activated in a sequential manner, a profile compatible with their temporal involvement in early TCR signalling.
4. PTPRC (Receptor-type tyrosine-protein phosphatase C) up-regulates the activity of LCK by dephosphorylation at Tyr505 (FTATEGQyQPQP).
  Evidence (PMID 17719247; Mus musculus, T-lymphocyte): CD45 differentially regulates the negatively acting pTyr-505 and positively acting pTyr-394 p56(lck) tyrosine kinase phosphorylation sites. We propose that high wild-type CD45 expression is necessary to dephosphorylate p56(lck) pTyr-394, suppressing CD4 T+ cell lineage commitment and hyperactivity.
  Evidence (PMID 11259588; Homo sapiens): Importantly, and in disagreement with the model that CD45 only activates Lck in vivo, the kinase activity of Lck from cells lacking CD45 was substantially increased. These results support a model in which CD45 dephosphorylates both Tyr505 and Tyr394, the net effect in normal thymocytes being a decrease in enzymatic activity
5. PTPRF (Receptor-type tyrosine-protein phosphatase F) up-regulates LCK by dephosphorylation.
  Evidence (PMID 12496362; Homo sapiens): We confirmed that lar dephosphorylated the phosphorylated tyrosine residues of lck..Activation Of lck and fyn involves tyrosine dephosphorylation of the cooh-terminal regulatory domain of kinases, followed by autophosphorylation of the kinase domain.
6. ERK1/2 (protein family: MAPK3, MAPK1) up-regulates the activity of LCK by phosphorylation.
  Evidence (PMID 8618896; Homo sapiens, HeLa cell; inferred from 70% family members): Phosphorylation at Ser-59 (or alternatively, its mutation to Glu) reverses the inhibition and allows interaction of the p56lck SH2 domain with p62. phosphotyrosine-independent binding of p62 to the p56lck SH2 domain appears to provide an alternative pathway for p56lck signaling that is regulated by Ser-59 phosphorylation.
7. Gbeta (protein family: GNB5, GNB3, GNB1, GNB2, GNB4) up-regulates the activity of LCK by phosphorylation.
  Evidence (PMID 8618896; Homo sapiens, HeLa cell; inferred from 70% family members): Phosphorylation at Ser-59 (or alternatively, its mutation to Glu) reverses the inhibition and allows interaction of the p56lck SH2 domain with p62. phosphotyrosine-independent binding of p62 to the p56lck SH2 domain appears to provide an alternative pathway for p56lck signaling that is regulated by Ser-59 phosphorylation.
8. LCK (Tyrosine-protein kinase Lck) up-regulates the activity of LCK by phosphorylation at Tyr394 (RLIEDNEyTAREGAK).
  Evidence (PMID 2250907; Homo sapiens): They also demonstrate that replacement of the major site of autophosphorylation of p56lck (tyrosine 394) by a phenylalanine residue abolishes the ability to activate p56lck by CD4 cross-linking, implying that this residue is critical for the positive regulation of the Lck tyrosine kinase activity by CD4.
9. MAPK1 (Mitogen-activated protein kinase 1) up-regulates the activity of LCK by phosphorylation at Ser59 (EGSNPPAsPLQDNLV).
  Evidence (PMID 8618896; Homo sapiens, HeLa cell): Phosphorylation at Ser-59 (or alternatively, its mutation to Glu) reverses the inhibition and allows interaction of the p56lck SH2 domain with p62. phosphotyrosine-independent binding of p62 to the p56lck SH2 domain appears to provide an alternative pathway for p56lck signaling that is regulated by Ser-59 phosphorylation.
10. MAPK3 (Mitogen-activated protein kinase 3) up-regulates the activity of LCK by phosphorylation at Ser59 (EGSNPPAsPLQDNLV).
  Evidence (PMID 8618896; Homo sapiens, HeLa cell): Phosphorylation at Ser-59 (or alternatively, its mutation to Glu) reverses the inhibition and allows interaction of the p56lck SH2 domain with p62. phosphotyrosine-independent binding of p62 to the p56lck SH2 domain appears to provide an alternative pathway for p56lck signaling that is regulated by Ser-59 phosphorylation.
11. CCT239065 (chemical) down-regulates LCK by chemical inhibition.
  Evidence (Other; Homo sapiens; Selleck)
12. DUSP22 (Dual specificity protein phosphatase 22) down-regulates the activity of LCK by dephosphorylation.
  Evidence (PMID 27557500; Homo sapiens): Because JKAP dephosphorylates and inactivates Lck in T cells [ xref ], we studied whether JKAP downregulation results in Lck activation in SLE T cells.
13. PTPN22 (Tyrosine-protein phosphatase non-receptor type 22) down-regulates the activity of LCK by dephosphorylation at Tyr394 (RLIEDNEyTAREGAK).
  Evidence (PMID 16461343; Homo sapiens): In vitro experiments with purified recombinant proteins demonstrated that PTPN22-D195A/C227S interacted directly with activated Lck, Zap70, and TCRzeta, confirming the initial substrate trap results. Native PTPN22 dephosphorylated Lck and Zap70 at their activating tyrosine residues Tyr-394 and Tyr-493, respectively, but not at the regulatory tyrosines Tyr-505 (Lck) or Tyr-319 (Zap70). Native PTPN22 also dephosphorylated TCRzeta in vitro and in cells, and its substrate trap variant co-immunoprecipitated with TCRzeta when both were coexpressed in 293T cells, establishing TCRzeta as a direct substrate of PTPN22.
14. PTPN22 (Tyrosine-protein phosphatase non-receptor type 22) down-regulates LCK by dephosphorylation at Tyr394 (RLIEDNEyTAREGAK).
  Evidence (PMID 16461343; Homo sapiens, HEK-293 cell): Native ptpn22 dephosphorylated lck at its activating tyrosine residues tyr-394.
15. PTPN6 (Tyrosine-protein phosphatase non-receptor type 6) down-regulates the activity of LCK by dephosphorylation at Tyr394 (RLIEDNEyTAREGAK).
  Evidence (PMID 11294838; Homo sapiens): We demonstrate that shp-1 dephosphorylates the lymphoid-specific src family kinase lck at tyr-394. Because phosphorylation of tyr-394 activates lck, the fact that shp-1 specifically dephosphorylates this site suggests that shp-1 is a negative regulator of lck.
16. PTPRC (Receptor-type tyrosine-protein phosphatase C) down-regulates the activity of LCK by dephosphorylation at Tyr394 (RLIEDNEyTAREGAK).
  Evidence (PMID 11259588; Homo sapiens): Importantly, and in disagreement with the model that CD45 only activates Lck in vivo, the kinase activity of Lck from cells lacking CD45 was substantially increased. These results support a model in which CD45 dephosphorylates both Tyr505 and Tyr394, the net effect in normal thymocytes being a decrease in enzymatic activity
17. CSK (Tyrosine-protein kinase CSK) down-regulates LCK by phosphorylation at Tyr505 (FTATEGQyQPQP).
  Evidence (PMID 1639064; Homo sapiens, T-lymphocyte): P50csk tyrosine kinase phosphorylates p56lck at tyr-505 and down regulates its catalytic activity.
18. FYN (Tyrosine-protein kinase Fyn) down-regulates the activity of LCK by phosphorylation at Tyr505 (FTATEGQyQPQP).
  Evidence (PMID 22043010; Homo sapiens): In nonactivated T cells, CCR7 triggering induced a Fyn dependent phosphorylation of the inhibitory Tyr505 of Lck. Inhibiting Fyn in these nonactivated T cells prevented the negative regulation of Lck and facilitated high CCR7 driven T cell chemotaxis.
19. SYK (Tyrosine-protein kinase SYK) down-regulates the activity of LCK by phosphorylation at Tyr192 (NLDNGGFyISPRITF).
  Evidence (PMID 8798764; Homo sapiens, T-lymphocyte): Our experiments indicate that the TCR-induced activation of Erk2 depends on the function of SH2 domain of Lck and is reduced by phosphorylation of wild type Lck at Tyr192 or by mutation of this site to a negatively charged amino acid. Such dependence on the SH2 domain has also been reported for the bulk of TCR-induced tyrosine phosphorylation and activation of the interleukin 2 gene (26). Thus, phosphorylation of Lck at Tyr192 may represent a negative feedback mechanism in the interplay between Src and Syk family PTKs in TCR signaling
20. CBL (E3 ubiquitin-protein ligase CBL) destabilizes LCK by polyubiquitination.
  Evidence (PMID 11904433; Homo sapiens, HEK-293 cell): Coexpression in 293T cells demonstrated that Lck kinase activity and Cbl ubiquitin ligase activity were essential for Lck ubiquitination and negative regulation of Lck-dependent serum response element-luciferase reporter activity. The Lck SH3 domain was pivotal for Cbl-Lck association and Cbl-mediated Lck degradation, with a smaller role for interactions mediated by the Cbl tyrosine kinase-binding domain.
21. CBL (E3 ubiquitin-protein ligase CBL) down-regulates the quantity of LCK by ubiquitination.
  Evidence (PMID 18535581; Homo sapiens): One study indicated that loss of CBL expression increases the constitutive level of LCK 80, but other studies have not shown this - . The ubiquitylation of LCK by CBL (Casitas B-lineage lymphoma) is known to be a negative mechanism that regulates the signalling function of LCK xref .
22. PRKACA (cAMP-dependent protein kinase catalytic subunit alpha) acts, with unknown effect, on LCK by phosphorylation at Ser42 (TLLIRNGsEVRDPLV).
  Evidence (PMID 8506364; in vitro): Ser-42 can be phosphorylated by either protein kinase A or protein kinase C
23. PRKCA (Protein kinase C alpha type) acts, with unknown effect, on LCK by phosphorylation at Ser42 (TLLIRNGsEVRDPLV).
  Evidence (PMID 8506364; in vitro): In vitro kinase assays show that Ser-59 can be uniquely phosphorylated by mitogen-activated protein kinase and that Ser-42 can be phosphorylated by either protein kinase A or protein kinase C.